Pathway: L-histidine degradation into L-glutamate
Organism: Streptomyces griseus

Class: Amino-acid degradation

Sub-pathway: N-formimidoyl-L-glutamate from L-histidine
Step 1 of 3: Histidine ammonia-lyase, gene hutH, UniProt P24221, EC 4.3.1.3
  L-histidine = trans-urocanate + NH4(+) [RHEA:21232]
  Location: Cytoplasm
